Organism: Ruegeria pomeroyi (strain ATCC 700808 / DSM 15171 / DSS-3) (Silicibacter pomeroyi)

Sub-pathway: pyridoxine 5'-phosphate from D-erythrose 4-phosphate
Step 5 of 5: Pyridoxine 5'-phosphate synthase, gene pdxJ (SPO3201), UniProt Q3V7J3, EC 2.6.99.2
  3-amino-2-oxopropyl phosphate + 1-deoxy-D-xylulose 5-phosphate = pyridoxine 5'-phosphate + phosphate + 2 H2O + H(+) [RHEA:15265]
  Location: Cytoplasm
  Function: Catalyzes the complicated ring closure reaction between the two acyclic compounds 1-deoxy-D-xylulose-5-phosphate (DXP) and 3-amino-2-oxopropyl phosphate (1-amino-acetone-3-phosphate or AAP) to form pyridoxine 5'-phosphate (PNP) and inorganic phosphate.
  Evidence for the pathway: by sequence model

Pathway: pyridoxine 5'-phosphate biosynthesis (cofactor biosynthesis) in Ruegeria pomeroyi (strain ATCC 700808 / DSM 15171 / DSS-3) (Silicibacter pomeroyi).
